L-isoleucine biosynthesis in Bacillus cereus (strain B4264)

Class: Amino-acid biosynthesis

Sub-pathway: L-isoleucine from 2-oxobutanoate
Step 3 of 4: Dihydroxy-acid dehydratase, gene ilvD (BCB4264_A1854), UniProt B7HIP0, EC 4.2.1.9
  (2R)-2,3-dihydroxy-3-methylbutanoate => 3-methyl-2-oxobutanoate + H2O [RHEA:24809]
  (2R,3R)-2,3-dihydroxy-3-methylpentanoate => (S)-3-methyl-2-oxopentanoate + H2O [RHEA:27694]
  Cofactors: [2Fe-2S] cluster, Mg(2+)
  Function: Functions in the biosynthesis of branched-chain amino acids. Catalyzes the dehydration of (2R,3R)-2,3-dihydroxy-3-methylpentanoate (2,3-dihydroxy-3-methylvalerate) into 2-oxo-3-methylpentanoate (2-oxo-3-methylvalerate) and of (2R)-2,3-dihydroxy-3-methylbutanoate (2,3-dihydroxyisovalerate) into 2-oxo-3-methylbutanoate (2-oxoisovalerate), the penultimate precursor to L-isoleucine and L-valine, respectively.
  Evidence for the pathway: by sequence model
